Glycogen biosynthesis in Burkholderia orbicola (strain AU 1054)

Class: Glycan biosynthesis

Member: 1,4-alpha-glucan branching enzyme GlgB, gene glgB (Bcen_1332), UniProt Q1BVW7, EC 2.4.1.18
  Transfers a segment of a (1->4)-alpha-D-glucan chain to a primary hydroxy group in a similar glucan chain.
  Function: Catalyzes the formation of the alpha-1,6-glucosidic linkages in glycogen by scission of a 1,4-alpha-linked oligosaccharide from growing alpha-1,4-glucan chains and the subsequent attachment of the oligosaccharide to the alpha-1,6 position.
  Evidence for the pathway: by sequence model
